Kinetic measurements of one enzymatic reaction
Mus musculus: prostaglandin-D synthase (EC 5.3.99.2), Ptgds (O09114). Source: Structural basis of the catalytic mechanism operating in open-closed conformers of lipocalin type prostaglandin D synthase (PMID 19546224).
  forward direction; tissue brain; Kd(all-trans-Retinoic acid) 2.92e-07 ± 1.95e-07 M, concentration(L-PGDS) 1.5e-06 M
  forward direction; tissue brain; concentration(L-PGDS) 1.5e-06 M, Kd(all-trans-Retinoic acid) 2.33e-07 ± 1.48e-07 M
  forward direction; tissue brain; concentration(L-PGDS) 1.5e-06 M, Kd(all-trans-Retinoic acid) 3.01e-07 ± 2.42e-07 M
  forward direction; tissue brain; concentration(L-PGDS) 1.5e-06 M, Kd(all-trans-Retinoic acid) 4.18e-07 ± 1.24e-07 M

Reaction: Retinoate + L-PGDS <-> Enzyme-ligand complex (SABIO-RK)
MetaNetX Reaction: MNXR172781